Receptor: FZD2+LRP5
Organism: Homo sapiens

Ligands in cell-cell communication lists:
1. WNT1 (Proto-oncogene Wnt-1): listed by CellCall (via LIANA), CellChatDB (via LIANA), CellChatDB v2, ICELLNET v2, LIANA consensus, OmniPath ligrecextra; WNT signalling; secreted signaling; KEGG: hsa04310; Wnt pathway; PMID 23209147, 28733458
2. WNT3 (Proto-oncogene Wnt-3): listed by CellCall (via LIANA), CellChatDB (via LIANA), CellChatDB v2, ICELLNET v2, LIANA consensus, OmniPath ligrecextra; WNT signalling; secreted signaling; KEGG: hsa04310; Wnt pathway; PMID 23209147, 28733458
3. WNT3A (Protein Wnt-3a): listed by CellCall (via LIANA), CellChatDB (via LIANA), CellChatDB v2, ICELLNET v2, LIANA consensus, OmniPath ligrecextra; WNT signalling; secreted signaling; KEGG: hsa04310; Wnt pathway; PMID 23209147, 28733458
4. WNT7B (Protein Wnt-7b): listed by CellCall (via LIANA), CellChatDB (via LIANA), CellChatDB v2, ICELLNET v2, LIANA consensus, OmniPath ligrecextra; WNT signalling; secreted signaling; KEGG: hsa04310; Wnt pathway; PMID 23209147, 28733458
5. WNT10A (Protein Wnt-10a): listed by CellCall (via LIANA), CellChatDB (via LIANA), CellChatDB v2, LIANA consensus, OmniPath ligrecextra; WNT signalling; secreted signaling; KEGG: hsa04310; PMID 23209147
6. WNT10B (Protein Wnt-10b): listed by CellCall (via LIANA), CellChatDB (via LIANA), CellChatDB v2, LIANA consensus, OmniPath ligrecextra; WNT signalling; secreted signaling; KEGG: hsa04310; PMID 23209147
7. WNT16 (Protein Wnt-16): listed by CellCall (via LIANA), CellChatDB (via LIANA), CellChatDB v2, LIANA consensus, OmniPath ligrecextra; WNT signalling; secreted signaling; KEGG: hsa04310; PMID 23209147
8. WNT2 (Protein Wnt-2): listed by CellCall (via LIANA), CellChatDB (via LIANA), CellChatDB v2, LIANA consensus, OmniPath ligrecextra; WNT signalling; secreted signaling; KEGG: hsa04310; PMID 23209147
9. WNT2B (Protein Wnt-2b): listed by CellCall (via LIANA), CellChatDB (via LIANA), CellChatDB v2, LIANA consensus, OmniPath ligrecextra; WNT signalling; secreted signaling; KEGG: hsa04310; PMID 23209147
10. WNT4 (Protein Wnt-4): listed by CellCall (via LIANA), CellChatDB (via LIANA), CellChatDB v2, LIANA consensus, OmniPath ligrecextra; WNT signalling; secreted signaling; KEGG: hsa04310; PMID 23209147
11. WNT6 (Protein Wnt-6): listed by CellCall (via LIANA), CellChatDB (via LIANA), CellChatDB v2, LIANA consensus, OmniPath ligrecextra; WNT signalling; secreted signaling; KEGG: hsa04310; PMID 23209147
12. WNT7A (Protein Wnt-7a): listed by CellCall (via LIANA), CellChatDB (via LIANA), CellChatDB v2, LIANA consensus, OmniPath ligrecextra; WNT signalling; secreted signaling; KEGG: hsa04310; PMID 23209147
13. WNT8A (Protein Wnt-8a): listed by CellCall (via LIANA), CellChatDB (via LIANA), CellChatDB v2, LIANA consensus, OmniPath ligrecextra; WNT signalling; secreted signaling; KEGG: hsa04310; PMID 23209147
14. WNT8B (Protein Wnt-8b): listed by CellCall (via LIANA), CellChatDB (via LIANA), CellChatDB v2, LIANA consensus, OmniPath ligrecextra; WNT signalling; secreted signaling; KEGG: hsa04310; PMID 23209147
15. WNT9A (Protein Wnt-9a): listed by CellCall (via LIANA), CellChatDB (via LIANA), CellChatDB v2, LIANA consensus, OmniPath ligrecextra; WNT signalling; secreted signaling; KEGG: hsa04310; PMID 23209147
16. WNT9B (Protein Wnt-9b): listed by CellCall (via LIANA), CellChatDB (via LIANA), CellChatDB v2, LIANA consensus, OmniPath ligrecextra; WNT signalling; secreted signaling; KEGG: hsa04310; PMID 23209147
17. WNT5B (Protein Wnt-5b): listed by ICELLNET (via LIANA), ICELLNET v2, LIANA consensus; Wnt pathway; PMID 34017835
18. APCDD1 (Protein APCDD1): listed by OmniPath ligrecextra; inhibition
19. BAMBI (BMP and activin membrane-bound inhibitor homolog): listed by OmniPath ligrecextra; stimulation
20. RNF43 (E3 ubiquitin-protein ligase RNF43): listed by OmniPath ligrecextra; inhibition
21. WNT5A (Protein Wnt-5a): listed by ICELLNET v2; Wnt pathway; PMID 24032637, 35303793
22. ZNRF3 (E3 ubiquitin-protein ligase ZNRF3): listed by OmniPath ligrecextra; inhibition